Caption: The Effect of Heart Rate Reactivity on the Relationship between Autonomy and Relatedness and Adolescents' Internalizing and Externalizing Problems. Standardized betas are presented and * indicates significance at p < .05 level. aindicates that the critical ratio difference test was above 1.96 indicating significant differences across groups in the structural pathway. Those low in heart rate reactivity are to the left and youth high in heart rate reactivity are to the right of the diagonal. Analyses controlled for gender and W1 youth outcomes. Although represented here in the same figure, separate models were estimated for internalizing and externalizing problems.
Paper: The Role of Stress Response in the Association between Autonomy and Adjustment in Adolescents. Emily C. Cook, et al. Physiol Behav. ;189:40-49. PMC5882503, F2
Pathway figure: The Role of Stress Response in the Association between Autonomy and Adjustment in Adolescents
